# Enalapril maleate and hydrochlorothiazide
KEGG drug D10277
Also called: Vaseretic (TN)

Properties
* Component: Enalapril maleate, Hydrochlorothiazide

Efficacy
* Antihypertensive

Diseases
* Hypertension

Class
* Cardiovascular agent
* DG01925  Renin-angiotensin system inhibitor
* DG03231  Antihypertensive

Classification
* Anatomical Therapeutic Chemical (ATC) classification > C CARDIOVASCULAR SYSTEM > C09 AGENTS ACTING ON THE RENIN-ANGIOTENSIN SYSTEM > C09B ACE INHIBITORS, COMBINATIONS > C09BA ACE inhibitors and diuretics > C09BA02 Enalapril and diuretics
* USP drug classification > Cardiovascular Agents > Cardiovascular Agents, Combinations > Enalapril Maleate/ Hydrochlorothiazide
* Drug groups > Cardiovascular agent > DG01925  Renin-angiotensin system inhibitor
* Drug groups > Cardiovascular agent > DG03231  Antihypertensive
* Drug classes > Cardiovascular agent > DG03231  Antihypertensive

Comment
* ATC code: C09BA02
* Product: D10277<US>

Cross-references
* PubChem: 163312308
